Organism: Homo sapiens

Regulation collected from pathway and interaction resources:
AR (Androgen receptor) regulates transcription of [this gene product] [HTRIdb; PMID 20610535]
E2F4 (Transcription factor E2F4) regulates transcription of [this gene product] [HTRIdb; PMID 17531812]
FOXP3 (Forkhead box protein P3) regulates transcription of [this gene product] [HTRIdb; PMID 20554955]
Binding partners, no direction known: YIPF6 [HINT, HuRI, IntAct; PMID 33961781, 25416956, 32296183]

Intercellular roles and location: intracellular, transmembrane

Target: YIPF1
Identifier: Q9Y548
Protein name: Protein YIPF1